Data on one enzyme class from the literature (BRENDA)
Natural substrates and products in Gallus gallus: D-erythrulose + NAD(P)+ <=> ? (one route of formation of tetritols in mammalia) [Uehara 1980]; diacetyl + NAD(P)H => acetoin + NADP+ (reaction is also performed by acetoin:NAD+ oxidoreductase, EC 1.1.1.5) [Maeda 1998]; diacetyl + NAD(P)H => acetoin + NADP+ (detoxification of food derived dicarbonyls) [Maeda 1998]
Substrates and products in Gallus gallus: D-erythrulose + NAD(P)H <=> D-threitol + NAD(P)+ (highly specific for D-erythrulose; product: reverse reaction rate is very low) [Uehara 1980]; D-erythrulose + NAD(P)H <=> D-threitol + NAD(P)+ (the equilibrium of the reaction strongly favors the reduction of D-erythrulose, the reverse reaction is slightly detectable when carried out at pH 7.5-9.0 using NADP+, erythritol does not serve as substrate; product: reverse reaction rate is very low) [Uehara 1980]; D-erythrulose + NADH + H+ <=> D-threitol + NAD+ [Uehara 1980]; (1S)-(+)-camphorquinone + NADPH -> ? (stereospecific) [Maeda 1998]; 1,2-cyclohexanedione + NADPH -> ? [Maeda 1998]; 2,3-heptanedione + NADPH -> ? [Maeda 1998]; 2,3-pentanedione + NADPH -> ? [Maeda 1998]; 3,4-hexanedione + NADPH -> ? [Maeda 1998]; acetoin + NADPH + H+ <=> 2,3-butanediol + NADP+ (only slight reversibility, low activity) [Maeda 1998]; D-erythrulose + NAD(P)H <=> D-threitol + NAD(P)+ [Maeda 1998]; diacetyl + NAD(P)H -> acetoin + NADP+ (utilizes mainly vicinal alpha-dicarbonyls) [Maeda 1998]; diacetyl + NAD(P)H => acetoin + NADP+ (utilizes mainly vicinal alpha-dicarbonyls) [Maeda 1998]; diacetyl + NAD(P)H -> acetoin + NADP+ (reaction is also performed by acetoin:NAD+ oxidoreductase, EC 1.1.1.5) [Maeda 1998]; diacetyl + NAD(P)H -> acetoin + NADP+ (specific for alpha-dicarbonyls) [Maeda 1998]; diacetyl + NAD(P)H => acetoin + NADP+ (specific for alpha-dicarbonyls) [Maeda 1998]; ethyl pyruvate + NADPH -> ethyllactate + NADP+ [Maeda 1998]; isatin + NADPH -> ? (s-cis configuration of the neighbouring carbonyls is important for activity) [Maeda 1998]; methyl pyruvate + NADPH -> methyllactate + NADP+ [Maeda 1998]; Phenanthrenequinone + NADPH -> ? (s-cis configuration of the neighbouring carbonyls is important for activity) [Maeda 1998]; D-erythrulose + NAD(P)H <=> D-threitol + NAD(P)+ (several substrates listed that do not serve as substrates) [Morii 1985]; D-erythrulose + NAD(P)H <=> D-threitol + NAD(P)+ (highly specific for D-erythrulose) [Morii 1985]
Cofactors in Gallus gallus: NADP+ (enzyme contains 2-3 mol of bound NADP+) [Uehara 1980]; NADH [Maeda 1998]; NADP+ [Maeda 1998]; NADPH [Maeda 1998, Morii 1985]; NADH (NADH usage is recommended for the developed assay because it is more stable than NADPH under the assay conditions) [Morii 1985]
KM in Gallus gallus: 0.0079 mM for NADPH [Uehara 1980]; 0.067 mM for NADH [Uehara 1980]; 0.38 mM for D-erythrulose [Uehara 1980]; 0.021 mM for Phenanthrenequinone [Maeda 1998]; 0.11 mM for D-erythrulose [Maeda 1998]; 0.19 mM for 3,4-hexanedione [Maeda 1998]; 0.24 mM for 2,3-Pentanedione [Maeda 1998]; 0.26 mM for 2,3-heptanedione [Maeda 1998]; 0.39 mM for diacetyl [Maeda 1998]; 0.67 mM for 1,2-Cyclohexanedione [Maeda 1998]; 0.68 mM for (1S)-(+)-Camphorquinone [Maeda 1998]; 0.72 mM for isatin [Maeda 1998]; 1.1 mM for ethyl pyruvate [Maeda 1998]; 1.1 mM for Methyl pyruvate [Maeda 1998]; 13 mM for acetoin [Maeda 1998]
Specific activity in Gallus gallus: 205 µmol/min/mg [Uehara 1980]; 0.021 µmol/min/mg (acetoin) [Maeda 1998]; 64 µmol/min/mg ((1S)-(+)-camphorquinone) [Maeda 1998]; 77 µmol/min/mg (methyl pyruvate) [Maeda 1998]; 83 µmol/min/mg (phenanthrenequione) [Maeda 1998]; 120 µmol/min/mg (2,3-pentanedione) [Maeda 1998]; 120 µmol/min/mg (ethyl pyruvate) [Maeda 1998]; 120 µmol/min/mg (1,2-cyclohexanedione) [Maeda 1998]; 130 µmol/min/mg (diacetyl) [Maeda 1998]; 180 µmol/min/mg (2,3-heptanedione) [Maeda 1998]; 200 µmol/min/mg (3,4-hexanedione) [Maeda 1998]; 250 µmol/min/mg (isatin) [Maeda 1998]; 320 µmol/min/mg (purified enzyme, D-erythrulose) [Maeda 1998]
Source tissue in Gallus gallus: liver [Uehara 1980, Maeda 1998, Morii 1985, Maeda 2002]; adrenal gland [Maeda 1998]; brain [Maeda 1998]; heart [Maeda 1998]; intestine [Maeda 1998]; kidney [Maeda 1998, Maeda 2002]; minimal activity also in lens, spleen, lung and pancreas [Maeda 1998]; stomach [Maeda 1998]; testis [Maeda 1998, Maeda 2002]; kidney most abundant [Maeda 2002]; enzyme is detected in all organs tested [Maeda 2002]
Post-translational modification in Gallus gallus: probably acetylated methionine at N-terminal [Maeda 2002]
Subunits in Gallus gallus: tetramer (4 * 22400, SDS-PAGE) [Uehara 1980]; More comparative modeling of enzyme based on structure of tetrameric carbonyl reductase [Maeda 2002]
Molecular weight in Gallus gallus: 22400 Da (4 * 22400, SDS-PAGE) [Uehara 1980]; 96000 Da (sedimentation equilibrium analysis) [Uehara 1980]
pH optimum in Gallus gallus: 5.8 (D-erythrulose + NADPH) [Uehara 1980]; 6.3 (D-erythrulose + NADH) [Uehara 1980]; 9 (D-threitol + NADP+) [Uehara 1980]; 5.8-6 (diacetyl + NADPH) [Maeda 1998]; 6-6.8 (diacetyl + NADH) [Maeda 1998]
pH range in Gallus gallus: 7.5-9 (oxidation of acetoin to 2,3-butanediol) [Maeda 1998]; 6.25-8 (depending on the assay conditions) [Morii 1985]
Temperature optimum in Gallus gallus: 25 °C (assay at) [Uehara 1980, Morii 1985]
Thermal stability in Gallus gallus: chicken: quite stable, even when a dilute solution at high ionic strength is incubated at low temperatures [Uehara 1980]
Application in Gallus gallus: analysis (assay development for microdetection of D-erythrulose in catabolic pathway analysis) [Morii 1985]
Organism in Gallus gallus: NCBI Nucleotide:AB049356 [Maeda 2002]
Reaction and mechanism in Bos taurus: D-threitol + NADP+ = D-erythrulose + NADPH + H+ (in an early reference the enzymatic reaction product of D-erythrulose was incorrectly identified as erythritol, gas-liquid and thin-layer chromatographic data have since confirmed the product to be D-threitol, not erythritol, for this reason the systematic name D-threitol:NADP+ oxidoreductase is now used instead of erythritol:NADP+ oxidoreductase) [Uehara 1982]
Substrates and products in Bos taurus: D-erythrulose + NAD(P)H <=> D-threitol + NAD(P)+ (highly specific for D-erythrulose; product: in reference 2 the enzymatic reaction product of D-erythrulose is incorrectly identified as erythritol, gas-liquid and thin-layer chromatographic data have confirmed the product to be D-threitol, not erythritol, for this reason the systematic name D-threitol:NADP+ oxidoreductase should be used instead of erythritol:NADP+ oxidoreductase which has been designated by the IUB Enzyme commission) [Uehara 1982]; D-erythrulose + NAD(P)H <=> D-threitol + NAD(P)+ (the equilibrium of the reaction strongly favors the reduction of D-erythrulose, the reverse reaction is slightly detectable when carried out at pH 7.5-9.0 using NADP+, erythritol does not serve as substrate; product: in reference 2 the enzymatic reaction product of D-erythrulose is incorrectly identified as erythritol, gas-liquid and thin-layer chromatographic data have confirmed the product to be D-threitol, not erythritol, for this reason the systematic name D-threitol:NADP+ oxidoreductase should be used instead of erythritol:NADP+ oxidoreductase which has been designated by the IUB Enzyme commission) [Uehara 1982]; D-erythrulose + NADH + H+ <=> D-threitol + NAD+ [Uehara 1982, Uehara 1974]; D-erythrulose + NAD(P)H => D-threitol + NAD(P)+ (highly specific for D-erythrulose) [Uehara 1974]; D-erythrulose + NAD(P)H => D-threitol + NAD(P)+ (reversibility could not be demonstrated) [Uehara 1974]; D-erythrulose + NAD(P)H <=> D-threitol + NAD(P)+ (several substrates listed that do not serve as substrates) [Morii 1985]; D-erythrulose + NAD(P)H <=> D-threitol + NAD(P)+ (highly specific for D-erythrulose) [Morii 1985]
Cofactors in Bos taurus: NADH (utilized more slowly than NADPH) [Uehara 1982, Uehara 1974]; NADP+ (enzyme contains 2-3 mol of bound NADP+) [Uehara 1982]; NADPH [Uehara 1982, Uehara 1974, Morii 1985]; NADH (NADH usage is recommended for the developed assay because it is more stable than NADPH under the assay conditions) [Morii 1985]
Inhibitors (-) in Bos taurus: 2',5'-ADP [Uehara 1982, Uehara 1979]; 2'-AMP [Uehara 1982, Uehara 1979]; NADP+ [Uehara 1982, Uehara 1979]
KM in Bos taurus: 0.0068 mM for NADPH [Uehara 1982, Uehara 1974]; 0.22 mM for NADH [Uehara 1982, Uehara 1974]; 0.36 mM for D-erythrulose (with NADH) [Uehara 1982]
Specific activity in Bos taurus: 71.3 µmol/min/mg [Uehara 1982]; 123 µmol/min/mg [Uehara 1974]
Source tissue in Bos taurus: heart [Uehara 1982]; kidney [Uehara 1982]; liver [Uehara 1982, Uehara 1974, Uehara 1975, Uehara 1979, Morii 1985]; pancreas [Uehara 1982]
Subunits in Bos taurus: tetramer (4 * 22000, SDS-PAGE) [Uehara 1982, Uehara 1974]
Molecular weight in Bos taurus: 22000 Da (4 * 22000, SDS-PAGE) [Uehara 1982, Uehara 1974]; 90000 Da (sedimentation equilibrium analysis, gel filtration, sucrose density gradient centrifugation) [Uehara 1982, Uehara 1974]
pH optimum in Bos taurus: 5.85 (D-erythrulose + NADH) [Uehara 1982, Uehara 1974]; 6.25 (D-erythrulose + NADH) [Uehara 1982, Uehara 1974]
pH range in Bos taurus: 6.25-8 (depending on the assay conditions) [Morii 1985]
Temperature optimum in Bos taurus: 25 °C (assay at) [Morii 1985]
pH stability in Bos taurus: 8.5 (maximal stability) [Uehara 1975]
Thermal stability in Bos taurus: cold inactivation [Uehara 1982, Uehara 1974, Uehara 1975]; cold inactivation accelerated by increasing salt concentration and decreasing enzyme concentration [Uehara 1982]; 23.5 h, 90% loss of activity, regains about 55-65% of its original activity after 60 min [Uehara 1974]; 21 °C (23.5 h, 20-25% loss of activity) [Uehara 1974]; 12 °C (inactivated below) [Uehara 1975]
Stability in Bos taurus: NADP+ protects against heat inactivation or Rose bengal-sensitized photoinactivation and cold inactivation [Uehara 1982, Uehara 1974, Uehara 1979]; NADP+ protects against pH inactivation [Uehara 1975]; 2,5'-ADP protects against Rose bengal-sensitized photoinactivation, to a lesser extent than NADP+ [Uehara 1979]
Storage in Bos taurus: 4°C, as crystalline suspension in 1.43 mM ammonium sulfate, pH 8.2, 15 mM dithiothreitol, 0.2 mM NADP+, several months [Uehara 1982]
Oxidation stability in Bos taurus: photooxidation, in presence of Rose bengal, protection by NADP+ and to a lesser extent by 2',5'-ADP [Uehara 1982, Uehara 1979]
Application in Bos taurus: analysis (assay development for microdetection of D-erythrulose in catabolic pathway analysis) [Morii 1985]

Enzyme: EC 1.1.1.162: erythrulose reductase.
Synonyms: D-erythrulose reductase, D-threitol:NADP+ oxidoreductase, reductase, D-erythrulose
MetaCyc pathways: D-threitol degradation
Protein in Gallus gallus: studied in [Uehara 1980, Maeda 1998, Morii 1985, Maeda 2002]
Protein in Bos taurus: studied in [Uehara 1982, Uehara 1974, Uehara 1975, Uehara 1979, Morii 1985]

References:
[Uehara 1982] Uehara, K.; Hosomi, S. D-Erythrulose reductase from beef liver (1982), Methods Enzymol., 89, 232-237.
[Uehara 1974] Uehara, K.; Tanimoto, T.; Sato, H. Studies on D-tetrose metabolism. IV. Purification and some properties of D-erythrulose reductase from beef liver (1974), J. Biochem., 75, 333-345.
[Uehara 1980] Uehara, K.; Mannen, S.; Hosomi, S.; Miyashita, T. Studies on D-tetrose metabolism. Crystallization and properties of D-erythrulose reductase from chicken liver (1980), J. Biochem., 87, 47-55.
[Uehara 1975] Uehara, K.; Tanimoto, T. Studies on D-tetrose metabolism. VI. Crystallization and some properties of D-erythrulose reducatase from beef liver (1975), J. Biochem., 78, 519-526.
[Uehara 1979] Uehara, K.; Mannen, S.; Hosomi, S. Effect of NADP+ and its analogs on the Rose Bengal-sensitized photoinactivation of D-erythrulose reductase from beef liver (1979), J. Biochem., 85, 1003-1008.
[Maeda 1998] Maeda, M.; Hosomi, S.; Mizoguchi, T.; Nishihara, T. D-erythrulose reductase can also reduce diacetyl: further purification and characterization of D-erythrulose reductase from chicken liver (1998), J. Biochem., 123, 602-606.
[Morii 1985] Morii, K.; Hosomi, S.; Terada, T.; Mizoguchi, T. Methods for enzymatic and colorimetric determinations of D-erythrulose (D-tetrulose) (1985), Anal. Biochem., 151, 188-191.
[Maeda 2002] Maeda, M.; Kaku, H.; Shimada, M.; Nishioka, T. Cloning and sequence analysis of D-erythrulose reductase from chicken: its close structural relation to tetrameric carbonyl reductases (2002), Protein Eng., 15, 611-617.